USP36
Organism: Homo sapiens
Identifier: Q9P275
Protein name: Ubiquitin carboxyl-terminal hydrolase 36

Regulation collected from pathway and interaction resources:
FOXP3 (Forkhead box protein P3) regulates transcription of USP36 [HTRIdb; PMID 20554955]

Intercellular roles and location: intracellular